Reaction: Anabasine <=> Anatalline
KEGG reaction R06743

Equation:
Anabasine <=> Anatalline

Compounds:
* Anabasine (C06180, C10H14N2)
* Anatalline (C12454, C15H17N3)

Substrate-product pairs:
* Anabasine / Anatalline (RC01628)

Pathways:
* Tropane, piperidine and pyridine alkaloid biosynthesis (map00960)

Comment:
* enzyme not yet characterized
